Causal activity model. Organism: Danio rerio.

1. activity of htr2aa [mutant phenotype: PMID 35682806]
   is causally upstream of or within positive regulation of melanin biosynthetic process [mutant phenotype: PMID 35682806]

Gene products: htr2aa

Model: positive regulation of melanin biosynthesis enabled by htr2aa Drer